Regulation of Epithelial Morphogenesis by the G-Protein Coupled Receptor Mist and its Ligand Fog*
Regulation of Epithelial Morphogenesis by the G-Protein Coupled Receptor Mist and its Ligand Fog*. Alyssa J. Manning, et al. Sci Signal. ;6(301):ra98-ra98. PMC4154316, F6

Models. A. Model for Mist regulation and function within Fog signaling pathway. Colored boxes denote classification of Fog pathway components. Blue: Transcription factor, Yellow: Secreted protein, Red: Transmembrane protein, Green: Cytoplasmic protein. B. Schematic of mist and fog RNA expression in cellularizing embryos. Areas of overlapping expression are where the ventral furrow and posterior midgut invaginate.
